Piperidones
Homo sapiens, Comparative Toxicogenomics Database, MeSH D010881

Piperidones results in increased activity of protein:
- HSF1 (PMID 34170685)
